Category: Non-hematopoietic tissues
Organism: Homo sapiens
Source: UniProt tissue, tissue

Members (4):
CD164, EIF2AK2, FLVCR2, SMIM1